Organism: Homo sapiens

Regulation collected from pathway and interaction resources:
- AR (Androgen receptor) regulates transcription of [this gene product] [HTRIdb; PMID 20610535]
- Binding partners, no direction known: GFI1 [HINT, InnateDB; PMID 17636019, 19506020]

Intercellular roles and location: intracellular

Target: PRDM5
Identifier: Q9NQX1
Protein name: PR domain zinc finger protein 5